RHEA:15001: sorbose 5-dehydrogenase (NADP(+))

Enzyme classification: EC 1.1.1.123, sorbose 5-dehydrogenase (NADP(+))
Equation: keto-L-sorbose + NADP(+) = 5-dehydro-D-fructose + NADPH + H(+)
Left side:
- keto-L-sorbose: CHEBI:13172; formula C6H12O6, charge 0; SMILES O=C(CO)[C@@H](O)[C@H](O)[C@@H](O)CO
- NADP(+) [NADP(3−)]: CHEBI:58349; formula C21H25N7O17P3, charge -3; SMILES NC(=O)c1ccc[n+]([C@@H]2O[C@H](COP(=O)([O-])OP(=O)([O-])OC[C@H]3O[C@@H](n4cnc5c(N)ncnc54)[C@H](OP(=O)([O-])[O-])[C@@H]3O)[C@@H](O)[C@H]2O)c1
Right side:
- 5-dehydro-D-fructose: CHEBI:17011; formula C6H10O6, charge 0; SMILES O=C(CO)[C@@H](O)[C@H](O)C(=O)CO
- NADPH [NADPH(4−)]: CHEBI:57783; formula C21H26N7O17P3, charge -4; SMILES NC(=O)C1=CN([C@@H]2O[C@H](COP(=O)([O-])OP(=O)([O-])OC[C@H]3O[C@@H](n4cnc5c(N)ncnc54)[C@H](OP(=O)([O-])[O-])[C@@H]3O)[C@@H](O)[C@H]2O)C=CC1
- H(+) [hydron]: CHEBI:15378; formula H, charge 1; SMILES [H+]
Reaction SMILES (left to right): O=C(CO)[C@@H](O)[C@H](O)[C@@H](O)CO.NC(=O)C1=CC=C[N+]([C@@H]2O[C@H](COP(=O)([O-])OP(=O)([O-])OC[C@H]3O[C@@H](N4C=NC5=C4N=CN=C5N)[C@H](OP(=O)([O-])[O-])[C@@H]3O)[C@@H](O)[C@H]2O)=C1>>O=C(CO)[C@@H](O)[C@H](O)C(=O)CO.NC(=O)C1=CN([C@@H]2O[C@H](COP(=O)([O-])OP(=O)([O-])OC[C@H]3O[C@@H](N4C=NC5=C4N=CN=C5N)[C@H](OP(=O)([O-])[O-])[C@@H]3O)[C@@H](O)[C@H]2O)C=CC1.[H+]
Status: approved, chemically balanced.
Gene Ontology function: GO:0050287 sorbose 5-dehydrogenase (NADP+) activity
Cross-references: MetaCyc SORBOSE-5-DEHYDROGENASE-NADP%2b-RXN; KEGG R01694

Literature: PMID:4392628
